L-isoleucine catabolic process (Dmel)
GO-CAM causal activity model. Organism: Drosophila melanogaster.
Gene products: Acat1, Bcat, Bckdha, Bckdhb, CG3902, Dbct, Dld, scu

Steps, upstream to downstream:
1. L-isoleucine:2-oxoglutarate transaminase activity, enabled by Bcat [PMID 33889813]
   L-isoleucine zwitterion => (S)-3-methyl-2-oxovalerate [PMID 33889813]
   occurs in: mitochondrial matrix [GO_REF:0000024]
   part of: L-isoleucine catabolic process [PMID 39838082]

2. branched-chain 2-oxo acid dehydrogenase activity, enabled by Bckdhb [GO_REF:0000024]
   input: (S)-3-methyl-2-oxovalerate
   occurs in: mitochondrion [GO_REF:0000024]
   part of: L-isoleucine catabolic process [PMID 39838082]
   provides input for step 4 (Dbct dihydrolipoamide branched chain acyltransferase activity) [GO_REF:0000024]

3. branched-chain 2-oxo acid dehydrogenase activity, enabled by Bckdha [GO_REF:0000024]
   input: (S)-3-methyl-2-oxovalerate
   occurs in: mitochondrion [GO_REF:0000024]
   part of: L-isoleucine catabolic process [PMID 39838082]
   provides input for step 4 (Dbct dihydrolipoamide branched chain acyltransferase activity) [GO_REF:0000024]

4. dihydrolipoamide branched chain acyltransferase activity, enabled by Dbct [PMID 32680850]
   occurs in: mitochondrion [GO_REF:0000024]
   output: (S)-2-methylbutanoyl-CoA(4-) [PMID 32680850]
   part of: L-isoleucine catabolic process [PMID 39838082]
   provides input for step 9 (Dld dihydrolipoyl dehydrogenase (NADH) activity) [PMID 32680850]

5. short-chain 2-methyl fatty acyl-CoA dehydrogenase activity, enabled by CG3902 [GO_REF:0000024]
   (S)-2-methylbutanoyl-CoA(4-) => 2-methylcrotonoyl-CoA(4-) [GO_REF:0000024]
   occurs in: mitochondrion [PMID 16212416]
   part of: L-isoleucine catabolic process [GO_REF:0000024]

6. 3-hydroxyacyl-CoA dehydratase activity, enabled by protein [GO_REF:0000111]
   2-methylcrotonoyl-CoA(4-) => (2S,3S)-3-hydroxy-2-methylbutanoyl-CoA(4-) [GO_REF:0000111]
   occurs in: mitochondrion [GO_REF:0000111]
   part of: L-isoleucine catabolic process [GO_REF:0000111]

7. 3-hydroxy-2-methylbutyryl-CoA dehydrogenase activity, enabled by scu [GO_REF:0000024]
   (2S,3S)-3-hydroxy-2-methylbutanoyl-CoA(4-) => 2-methylacetoacetyl-CoA(4-) [GO_REF:0000024]
   occurs in: mitochondrial matrix [PMID 27131785]
   part of: L-isoleucine catabolic process [GO_REF:0000024]

8. C-acetyltransferase activity, enabled by Acat1 [GO_REF:0000024]
   2-methylacetoacetyl-CoA(4-) => propionyl-CoA(4-) + acetyl-CoA(4-) [GO_REF:0000024]
   occurs in: mitochondrion [PMID 19317464]
   part of: L-isoleucine catabolic process [GO_REF:0000024]

9. dihydrolipoyl dehydrogenase (NADH) activity, enabled by Dld [GO_REF:0000024]
   occurs in: mitochondrial matrix [GO_REF:0000024]
   part of: L-isoleucine catabolic process [PMID 39838082]